SARM1 Axon Degeneration Pathway: Control of the NAD+ Metabolome Regulates Axon Survival in Health and Disease
The SARM1 Axon Degeneration Pathway: Control of the NAD+ Metabolome Regulates Axon Survival in Health and Disease. Matthew D. Figley, et al. Curr Opin Neurobiol. ;63:59-66. PMC7483800, F1

A schematic describing the endogenous Wallerian degeneration pathway.

Candidate Homo sapiens genes, from OCR of the figure and alias matching: STMN2, NMNAT2, SARM1, SKP1
Candidate Mus musculus genes, from OCR of the figure and alias matching: Stmn2, Nmnat2, Sarm1, Skp1
